The Ionomycin (Ionomycin) Family (TC 2.B.6)
===========================================

Transporter Classification Database family. Class 2: Electrochemical Potential-driven Transporters; subclass 2.B: Nonribosomally synthesized porters.

Ionomycin is an ionophoric antibiotic synthesized by Streptomyces conglobatus sp. Treja. It functions as an antibiotic against many Gram-positive bacteria. The 1:1 Ca2+ complex has the formula C41H70O9Ca2+ (MW = 747). It is a lipid soluble divalent cation-specific ionophore that transports divalent cations across biological and artificial membranes by a carrier-type mechanism. It exhibits cation selectivity in the order: Pb2+ > Cd2+ > Zn2+ > Mn2+ > Ca2+ > Cu2+ > Co2+ > Ni2+ > Sr2+. Ionomycin can also be used to activate human eggs for artificial fertilization (Norozi-Hafshejani et al. 2018).

The generalized reaction catalyzed by ionomycin is: C2+(out) C2+(in). (C2+ = divalent cation)